MNXR153019: arginine--tRNA ligase

Reaction: diphosphate + AMP + L-Arginyl-tRNA(Arg) = ATP + L-arginine + a tRNAArg
Not balanced or not checked.
EC numbers: 6.1.1.19 (arginine--tRNA ligase)

The same reaction in each source database:
- SABIO-RK 407: ATP + L-Arginine + tRNA(Arg) = Diphosphate + AMP + L-Arginyl-tRNA(Arg)
